Conjugation of phenylacetate with glutamine

Organism: Homo sapiens
Source: Reactome R-HSA-177162; GO: xenobiotic metabolic process (GO:0006805)

Phenylacetate metabolism is of clinical importance because its conjugation with glutamine to form phenylacetylglutamine, which can be excreted in the urine, provides an alternative pathway for nitrogen excretion in patients with urea cycle defects (James et al. 1972; Batshaw et al. 2001; Brusilow and Horwich 2001). This conjugation proceeds in two steps. First, phenylacetate and ATP react with coenzyme A to form phenylacetyl CoA, AMP, and pyrophosphate (Vessey et al. 1999). Two human CoA ligases have been characterized that catalyze this reaction efficiently in vitro: acyl-CoA synthetase medium-chain family member 1 (BUCS1) (Fujino et al. 2001) and xenobiotic/medium-chain fatty acid:CoA ligase (Vessey et al. 2003). Their relative contributions to phenylacetate metabolism in vivo are unknown. Second, phenylacetyl CoA and glutamine react to form phenyacetyl glutamine and Coenzyme A. The enzyme that catalyzes this reaction has been purified from human liver mitochondria and shown to be a distinct polypeptide species from glycine-N-acyltransferase (Webster et al. 1976). This human glutamine-N-acyltransferase activity has not been characterized by sequence analysis at the protein or DNA level, however, and thus cannot be associated with a known human protein in the annotation of phenylacetate conjugation.
Evidence (PubMed): 12616642, 11148549, 10434065, 931988, 11470804, 4403084

Part of: Conjugation of carboxylic acids

Steps in order:

Reaction 1: Synthesis of phenylacetyl CoA from phenylacetate and Coenzyme A
Inputs: ATP + phenylacetate + CoA
Outputs: AMP + phenylacetyl-CoA + PPi
Location: mitochondrial matrix
Catalysed by: xenobiotic/medium-chain fatty acid:CoA ligases, CoA-ligase activity
Phenylacetate and ATP react with coenzyme A to form phenylacetyl CoA, AMP, and pyrophosphate (Vessey et al. 1999). Two human CoA ligases have been characterized that catalyze this reaction efficiently in vitro: acyl-CoA synthetase medium-chain family member 1 (BUCS1) (Fujino et al. 2001) and xenobiotic/medium-chain fatty acid:CoA ligase (Vessey et al. 2003). Their relative contributions to phenylacetate metabolism in vivo are unknown.
Where:
  CoA = coenzyme A(4-)
  xenobiotic/medium-chain fatty acid:CoA ligases = any of ACSM2B, ACSM1
Evidence (PubMed): 12616642, 10434065, 11470804
Followed by: step 2
Leads on, in another pathway, to: an acyl-CoA + glycine => an N-acylglycine + CoA + H(+) (in Conjugation of carboxylic acids)

Reaction 2: phenylacetyl-CoA + glutamine => phenylacetyl glutamine + Coenzyme A
Inputs: L-Gln + phenylacetyl-CoA
Outputs: CoA + phenylacetyl glutamine
Location: mitochondrial matrix
Catalysed by: glutamine-N-acyltransferase, obsolete N-acyltransferase activity (EC 2.3.1)
Phenylacetyl CoA and glutamine react to form phenylacetyl glutamine and Coenzyme A. The enzyme that catalyzes this reaction has been purified from human liver mitochondria and shown to be a distinct polypeptide species from glycine-N-acyltransferase (Webster et al. 1976). This human glutamine-N-acyltransferase activity has not been characterized by sequence analysis at the protein or DNA level, however, and thus cannot be associated with a known human protein in the annotation of phenylacetate conjugation.
Where:
  L-Gln = L-glutamine zwitterion
  phenylacetyl glutamine = N(2)-phenylacetyl-L-glutaminate
Evidence (PubMed): 931988

Members (2): ACSM1, ACSM2B